Reaction catalysed:
- chlordecone alcohol + NADP(+) = chlordecone + NADPH + H(+)
Rhea reactions: chlordecone alcohol + NADP(+) = chlordecone + NADPH + H(+) (RHEA:14401)
Pathways recorded on its proteins:
- Steroid metabolism (4)

Swiss-Prot proteins (4 in 4 organisms):
- Bos taurus (Bovine): AKR1C4 (P52898)
- Homo sapiens (Human): AKR1C4 (P17516)
- Macaca fascicularis (Crab-eating macaque) (Cynomolgus monkey): AKR1C4 (Q95JH5)
- Macaca fuscata fuscata (Japanese macaque): AKR1C4 (Q95JH4)

This is EC 1.1.1.225, chlordecone reductase.
Other names: CDR
Class: Oxidoreductases (EC 1.-.-.-) > Acting on the CH-OH group of donors (EC 1.1.-.-) > With NAD(+) or NADP(+) as acceptor (EC 1.1.1.-)
Comments:
- Chlordecone, an organochlorine pesticide, is 1,1a,3,3a,4,5,5a,5b,6-decachlorooctahydro-1,3,4-metheno-2H-cyclobuta[cd]pentalen-2-one.
